jinfukang (part 12 of 14)
Homo sapiens, Comparative Toxicogenomics Database, MeSH C544151

- [Cisplatin co-treated with jinfukang] results in decreased expression of SLC10A5 mRNA (PMID 27392435)
- [Cisplatin co-treated with jinfukang] results in decreased expression of SLC10A7 mRNA (PMID 27392435)
- [Cisplatin co-treated with jinfukang] results in increased expression of SLC12A7 mRNA (PMID 27392435)
- [Cisplatin co-treated with jinfukang] results in increased expression of SLC12A8 mRNA (PMID 27392435)
- [Cisplatin co-treated with jinfukang] results in increased expression of SLC12A9 mRNA (PMID 27392435)
- [Cisplatin co-treated with jinfukang] results in increased expression of SLC16A13 mRNA (PMID 27392435)
- [Cisplatin co-treated with jinfukang] results in decreased expression of SLC16A2 mRNA (PMID 27392435)
- [Cisplatin co-treated with jinfukang] results in increased expression of SLC16A5 mRNA (PMID 27392435)
- [Cisplatin co-treated with jinfukang] results in decreased expression of SLC16A7 mRNA (PMID 27392435)
- [Cisplatin co-treated with jinfukang] results in increased expression of SLC17A7 mRNA (PMID 27392435)
- [Cisplatin co-treated with jinfukang] results in increased expression of SLC19A1 mRNA (PMID 27392435)
- [Cisplatin co-treated with jinfukang] results in decreased expression of SLC19A2 mRNA (PMID 27392435)
- [Cisplatin co-treated with jinfukang] results in increased expression of SLC22A17 mRNA (PMID 27392435)
- [Cisplatin co-treated with jinfukang] results in decreased expression of SLC22A3 mRNA (PMID 27392435)
- [Cisplatin co-treated with jinfukang] results in decreased expression of SLC22A5 mRNA (PMID 27392435)
- [Cisplatin co-treated with jinfukang] results in increased expression of SLC23A2 mRNA (PMID 27392435)
- [Cisplatin co-treated with jinfukang] results in decreased expression of SLC23A3 mRNA (PMID 27392435)
- [Cisplatin co-treated with jinfukang] results in increased expression of SLC25A1 mRNA (PMID 27392435)
- [Cisplatin co-treated with jinfukang] results in increased expression of SLC25A11 mRNA (PMID 27392435)
- [Cisplatin co-treated with jinfukang] results in increased expression of SLC25A15 mRNA (PMID 27392435)
- [Cisplatin co-treated with jinfukang] results in decreased expression of SLC25A18 mRNA (PMID 27392435)
- [Cisplatin co-treated with jinfukang] results in increased expression of SLC25A21-AS1 mRNA (PMID 27392435)
- [Cisplatin co-treated with jinfukang] results in decreased expression of SLC25A24 mRNA (PMID 27392435)
- [Cisplatin co-treated with jinfukang] results in decreased expression of SLC25A25 mRNA (PMID 27392435)
- [Cisplatin co-treated with jinfukang] results in decreased expression of SLC25A32 mRNA (PMID 27392435)
- [Cisplatin co-treated with jinfukang] results in decreased expression of SLC25A42 mRNA (PMID 27392435)
- [Cisplatin co-treated with jinfukang] results in increased expression of SLC25A45 mRNA (PMID 27392435)
- [Cisplatin co-treated with jinfukang] results in increased expression of SLC25A5-AS1 mRNA (PMID 27392435)
- [Cisplatin co-treated with jinfukang] results in increased expression of SLC26A1 mRNA (PMID 27392435)
- [Cisplatin co-treated with jinfukang] results in increased expression of SLC26A11 mRNA (PMID 27392435)
- [Cisplatin co-treated with jinfukang] results in increased expression of SLC27A1 mRNA (PMID 27392435)
- [Cisplatin co-treated with jinfukang] results in increased expression of SLC27A5 mRNA (PMID 27392435)
- [Cisplatin co-treated with jinfukang] results in increased expression of SLC29A1 mRNA (PMID 27392435)
- [Cisplatin co-treated with jinfukang] results in increased expression of SLC29A2 mRNA (PMID 27392435)
- [Cisplatin co-treated with jinfukang] results in increased expression of SLC29A3 mRNA (PMID 27392435)
- [Cisplatin co-treated with jinfukang] results in increased expression of SLC29A4 mRNA (PMID 27392435)
- [Cisplatin co-treated with jinfukang] results in increased expression of SLC2A1 mRNA (PMID 27392435)
- [Cisplatin co-treated with jinfukang] results in increased expression of SLC2A11 mRNA (PMID 27392435)
- [Cisplatin co-treated with jinfukang] results in increased expression of SLC2A12 mRNA (PMID 27392435)
- [Cisplatin co-treated with jinfukang] results in decreased expression of SLC2A13 mRNA (PMID 27392435)
- [Cisplatin co-treated with jinfukang] results in increased expression of SLC2A6 mRNA (PMID 27392435)
- [Cisplatin co-treated with jinfukang] results in increased expression of SLC33A2 mRNA (PMID 27392435)
- [Cisplatin co-treated with jinfukang] results in increased expression of SLC35E2A mRNA (PMID 27392435)
- [Cisplatin co-treated with jinfukang] results in increased expression of SLC35E3 mRNA (PMID 27392435)
- [Cisplatin co-treated with jinfukang] results in decreased expression of SLC35F2 mRNA (PMID 27392435)
- [Cisplatin co-treated with jinfukang] results in decreased expression of SLC35F3 mRNA (PMID 27392435)
- [Cisplatin co-treated with jinfukang] results in increased expression of SLC35G6 mRNA (PMID 27392435)
- [Cisplatin co-treated with jinfukang] results in increased expression of SLC36A2 mRNA (PMID 27392435)
- [Cisplatin co-treated with jinfukang] results in increased expression of SLC37A1 mRNA (PMID 27392435)
- [Cisplatin co-treated with jinfukang] results in increased expression of SLC37A4 mRNA (PMID 27392435)
- [Cisplatin co-treated with jinfukang] results in decreased expression of SLC3A2 mRNA (PMID 27392435)
- [Cisplatin co-treated with jinfukang] results in increased expression of SLC40A1 mRNA (PMID 27392435)
- [Cisplatin co-treated with jinfukang] results in increased expression of SLC43A2 mRNA (PMID 27392435)
- [Cisplatin co-treated with jinfukang] results in increased expression of SLC44A2 mRNA (PMID 27392435)
- [Cisplatin co-treated with jinfukang] results in increased expression of SLC45A4 mRNA (PMID 27392435)
- [Cisplatin co-treated with jinfukang] results in increased expression of SLC46A1 mRNA (PMID 27392435)
- [Cisplatin co-treated with jinfukang] results in increased expression of SLC46A3 mRNA (PMID 27392435)
- [Cisplatin co-treated with jinfukang] results in increased expression of SLC47A1 mRNA (PMID 27392435)
- [Cisplatin co-treated with jinfukang] results in increased expression of SLC48A1 mRNA (PMID 27392435)
- [Cisplatin co-treated with jinfukang] results in increased expression of SLC49A3 mRNA (PMID 27392435)
- [Cisplatin co-treated with jinfukang] results in increased expression of SLC4A11 mRNA (PMID 27392435)
- [Cisplatin co-treated with jinfukang] results in decreased expression of SLC4A7 mRNA (PMID 27392435)
- [Cisplatin co-treated with jinfukang] results in increased expression of SLC4A8 mRNA (PMID 27392435)
- [Cisplatin co-treated with jinfukang] results in increased expression of SLC50A1 mRNA (PMID 27392435)
- [Cisplatin co-treated with jinfukang] results in increased expression of SLC51B mRNA (PMID 27392435)
- [Cisplatin co-treated with jinfukang] results in increased expression of SLC52A1 mRNA (PMID 27392435)
- [Cisplatin co-treated with jinfukang] results in decreased expression of SLC5A2 mRNA (PMID 27392435)
- [Cisplatin co-treated with jinfukang] results in increased expression of SLC5A3 mRNA (PMID 27392435)
- [Cisplatin co-treated with jinfukang] results in increased expression of SLC60A1 mRNA (PMID 27392435)
- [Cisplatin co-treated with jinfukang] results in increased expression of SLC66A1LP mRNA (PMID 27392435)
- [Cisplatin co-treated with jinfukang] results in increased expression of SLC67A1 mRNA (PMID 27392435)
- [Cisplatin co-treated with jinfukang] results in increased expression of SLC67A1-AS mRNA (PMID 27392435)
- [Cisplatin co-treated with jinfukang] results in decreased expression of SLC6A12 mRNA (PMID 27392435)
- [Cisplatin co-treated with jinfukang] results in decreased expression of SLC6A13 mRNA (PMID 27392435)
- [Cisplatin co-treated with jinfukang] results in increased expression of SLC6A6 mRNA (PMID 27392435)
- [Cisplatin co-treated with jinfukang] results in increased expression of SLC6A9 mRNA (PMID 27392435)
- [Cisplatin co-treated with jinfukang] results in increased expression of SLC7A11-AS1 mRNA (PMID 27392435)
- [Cisplatin co-treated with jinfukang] results in decreased expression of SLC7A5P1 mRNA (PMID 27392435)
- [Cisplatin co-treated with jinfukang] results in increased expression of SLC7A7 mRNA (PMID 27392435)
- [Cisplatin co-treated with jinfukang] results in decreased expression of SLC7A9 mRNA (PMID 27392435)
- [Cisplatin co-treated with jinfukang] results in decreased expression of SLC8A2 mRNA (PMID 27392435)
- [Cisplatin co-treated with jinfukang] results in increased expression of SLC8B1 mRNA (PMID 27392435)
- [Cisplatin co-treated with jinfukang] results in increased expression of SLC9A3 mRNA (PMID 27392435)
- [Cisplatin co-treated with jinfukang] results in decreased expression of SLC9A5 mRNA (PMID 27392435)
- [Cisplatin co-treated with jinfukang] results in decreased expression of SLC9A8 mRNA (PMID 27392435)
- [Cisplatin co-treated with jinfukang] results in decreased expression of SLCO1B1 mRNA (PMID 27392435)
- [Cisplatin co-treated with jinfukang] results in decreased expression of SLCO1B3 mRNA (PMID 27392435)
- [Cisplatin co-treated with jinfukang] results in decreased expression of SLCO1B7 mRNA (PMID 27392435)
- [Cisplatin co-treated with jinfukang] results in decreased expression of SLCO3A1 mRNA (PMID 27392435)
- [Cisplatin co-treated with jinfukang] results in decreased expression of SLIT3 mRNA (PMID 27392435)
- [Cisplatin co-treated with jinfukang] results in increased expression of SLITRK5 mRNA (PMID 27392435)
- [Cisplatin co-treated with jinfukang] results in decreased expression of SMAD7 mRNA (PMID 27392435)
- [Cisplatin co-treated with jinfukang] results in decreased expression of SMAP1 mRNA (PMID 27392435)
- [Cisplatin co-treated with jinfukang] results in decreased expression of SMARCA4 mRNA (PMID 27392435)
- [Cisplatin co-treated with jinfukang] results in decreased expression of SMARCA5 mRNA (PMID 27392435)
- [Cisplatin co-treated with jinfukang] results in increased expression of SMARCD2 mRNA (PMID 27392435)
- [Cisplatin co-treated with jinfukang] results in decreased expression of SMC4 mRNA (PMID 27392435)
- [Cisplatin co-treated with jinfukang] results in decreased expression of SMC5 mRNA (PMID 27392435)
- [Cisplatin co-treated with jinfukang] results in decreased expression of SMCR5 mRNA (PMID 27392435)
- [Cisplatin co-treated with jinfukang] results in decreased expression of SMG1P5 mRNA (PMID 27392435)
- [Cisplatin co-treated with jinfukang] results in decreased expression of SMG7-AS1 mRNA (PMID 27392435)
- [Cisplatin co-treated with jinfukang] results in decreased expression of SMG9 mRNA (PMID 27392435)
- [Cisplatin co-treated with jinfukang] results in increased expression of SMIM10L2A mRNA (PMID 27392435)
- [Cisplatin co-treated with jinfukang] results in increased expression of SMIM14 mRNA (PMID 27392435)
- [Cisplatin co-treated with jinfukang] results in decreased expression of SMIM22 mRNA (PMID 27392435)
- [Cisplatin co-treated with jinfukang] results in increased expression of SMIM27 mRNA (PMID 27392435)
- [Cisplatin co-treated with jinfukang] results in decreased expression of SMNDC1 mRNA (PMID 27392435)
- Cisplatin promotes the reaction [jinfukang results in increased expression of SMO mRNA] (PMID 27392435)
- jinfukang promotes the reaction [Cisplatin results in increased expression of SMO mRNA] (PMID 27392435)
- [Cisplatin co-treated with jinfukang] results in increased expression of SMOC1 mRNA (PMID 27392435)
- [Cisplatin co-treated with jinfukang] results in increased expression of SMPD2 mRNA (PMID 27392435)
- [Cisplatin co-treated with jinfukang] results in increased expression of SMPDL3B mRNA (PMID 27392435)
- [Cisplatin co-treated with jinfukang] results in increased expression of SMTNL2 mRNA (PMID 27392435)
- [Cisplatin co-treated with jinfukang] results in increased expression of SMUG1 mRNA (PMID 27392435)
- [Cisplatin co-treated with jinfukang] results in decreased expression of SMYD3 mRNA (PMID 27392435)
- [Cisplatin co-treated with jinfukang] results in decreased expression of SNAI1 mRNA (PMID 27392435)
- [Cisplatin co-treated with jinfukang] results in increased expression of SNAI3 mRNA (PMID 27392435)
- [Cisplatin co-treated with jinfukang] results in increased expression of SNAI3-AS1 mRNA (PMID 27392435)
- [Cisplatin co-treated with jinfukang] results in decreased expression of SNAP25 mRNA (PMID 27392435)
- [Cisplatin co-treated with jinfukang] results in increased expression of SNAP47 mRNA (PMID 27392435)
- [Cisplatin co-treated with jinfukang] results in decreased expression of SNAP91 mRNA (PMID 27392435)
- [Cisplatin co-treated with jinfukang] results in decreased expression of SNAPC1 mRNA (PMID 27392435)
- [Cisplatin co-treated with jinfukang] results in increased expression of SNCB mRNA (PMID 27392435)
- [Cisplatin co-treated with jinfukang] results in increased expression of SNCG mRNA (PMID 27392435)
- [Cisplatin co-treated with jinfukang] results in decreased expression of SNHG1 mRNA (PMID 27392435)
- [Cisplatin co-treated with jinfukang] results in decreased expression of SNHG12 mRNA (PMID 27392435)
- [Cisplatin co-treated with jinfukang] results in decreased expression of SNHG15 mRNA (PMID 27392435)
- [Cisplatin co-treated with jinfukang] results in decreased expression of SNHG17 mRNA (PMID 27392435)
- [Cisplatin co-treated with jinfukang] results in increased expression of SNHG28 mRNA (PMID 27392435)
- [Cisplatin co-treated with jinfukang] results in increased expression of SNHG5 mRNA (PMID 27392435)
- [Cisplatin co-treated with jinfukang] results in increased expression of SNORA10 mRNA (PMID 27392435)
- [Cisplatin co-treated with jinfukang] results in increased expression of SNORA12 mRNA (PMID 27392435)
- [Cisplatin co-treated with jinfukang] results in increased expression of SNORA16A mRNA (PMID 27392435)
- [Cisplatin co-treated with jinfukang] results in decreased expression of SNORA23 mRNA (PMID 27392435)
- [Cisplatin co-treated with jinfukang] results in decreased expression of SNORA25 mRNA (PMID 27392435)
- [Cisplatin co-treated with jinfukang] results in increased expression of SNORA31 mRNA (PMID 27392435)
- [Cisplatin co-treated with jinfukang] results in increased expression of SNORA34 mRNA (PMID 27392435)
- [Cisplatin co-treated with jinfukang] results in decreased expression of SNORA3B mRNA (PMID 27392435)
- [Cisplatin co-treated with jinfukang] results in decreased expression of SNORA40 mRNA (PMID 27392435)
- [Cisplatin co-treated with jinfukang] results in increased expression of SNORA44 mRNA (PMID 27392435)
- [Cisplatin co-treated with jinfukang] results in decreased expression of SNORA53 mRNA (PMID 27392435)
- [Cisplatin co-treated with jinfukang] results in decreased expression of SNORA5A mRNA (PMID 27392435)
- [Cisplatin co-treated with jinfukang] results in decreased expression of SNORA6 mRNA (PMID 27392435)
- [Cisplatin co-treated with jinfukang] results in increased expression of SNORA61 mRNA (PMID 27392435)
- [Cisplatin co-treated with jinfukang] results in decreased expression of SNORA65 mRNA (PMID 27392435)
- [Cisplatin co-treated with jinfukang] results in decreased expression of SNORA68 mRNA (PMID 27392435)
- [Cisplatin co-treated with jinfukang] results in decreased expression of SNORA71B mRNA (PMID 27392435)
- [Cisplatin co-treated with jinfukang] results in decreased expression of SNORA84 mRNA (PMID 27392435)
- [Cisplatin co-treated with jinfukang] results in increased expression of SNORA9 mRNA (PMID 27392435)
- [Cisplatin co-treated with jinfukang] results in decreased expression of SNORD100 mRNA (PMID 27392435)
- [Cisplatin co-treated with jinfukang] results in increased expression of SNORD116-21 mRNA (PMID 27392435)
- [Cisplatin co-treated with jinfukang] results in increased expression of SNORD116-4 mRNA (PMID 27392435)
- [Cisplatin co-treated with jinfukang] results in decreased expression of SNORD12 mRNA (PMID 27392435)
- [Cisplatin co-treated with jinfukang] results in decreased expression of SNORD139 mRNA (PMID 27392435)
- [Cisplatin co-treated with jinfukang] results in decreased expression of SNORD15A mRNA (PMID 27392435)
- [Cisplatin co-treated with jinfukang] results in increased expression of SNORD16 mRNA (PMID 27392435)
- [Cisplatin co-treated with jinfukang] results in increased expression of SNORD1C mRNA (PMID 27392435)
- [Cisplatin co-treated with jinfukang] results in increased expression of SNORD22 mRNA (PMID 27392435)
- [Cisplatin co-treated with jinfukang] results in decreased expression of SNORD26 mRNA (PMID 27392435)
- [Cisplatin co-treated with jinfukang] results in increased expression of SNORD35B mRNA (PMID 27392435)
- [Cisplatin co-treated with jinfukang] results in decreased expression of SNORD47 mRNA (PMID 27392435)
- [Cisplatin co-treated with jinfukang] results in increased expression of SNORD5 mRNA (PMID 27392435)
- [Cisplatin co-treated with jinfukang] results in decreased expression of SNORD54 mRNA (PMID 27392435)
- [Cisplatin co-treated with jinfukang] results in decreased expression of SNORD57 mRNA (PMID 27392435)
- [Cisplatin co-treated with jinfukang] results in increased expression of SNORD58C mRNA (PMID 27392435)
- [Cisplatin co-treated with jinfukang] results in increased expression of SNORD60 mRNA (PMID 27392435)
- [Cisplatin co-treated with jinfukang] results in decreased expression of SNORD68 mRNA (PMID 27392435)
- [Cisplatin co-treated with jinfukang] results in decreased expression of SNORD87 mRNA (PMID 27392435)
- [Cisplatin co-treated with jinfukang] results in increased expression of SNORD95 mRNA (PMID 27392435)
- [Cisplatin co-treated with jinfukang] results in increased expression of SNORD97 mRNA (PMID 27392435)
- [Cisplatin co-treated with jinfukang] results in increased expression of SNRNP25 mRNA (PMID 27392435)
- [Cisplatin co-treated with jinfukang] results in decreased expression of SNRNP40 mRNA (PMID 27392435)
- [Cisplatin co-treated with jinfukang] results in decreased expression of SNRPD1 mRNA (PMID 27392435)
- [Cisplatin co-treated with jinfukang] results in decreased expression of SNRPF mRNA (PMID 27392435)
- [Cisplatin co-treated with jinfukang] results in decreased expression of SNTB1 mRNA (PMID 27392435)
- [Cisplatin co-treated with jinfukang] results in increased expression of SNX21 mRNA (PMID 27392435)
- [Cisplatin co-treated with jinfukang] results in decreased expression of SNX24 mRNA (PMID 27392435)
- [Cisplatin co-treated with jinfukang] results in decreased expression of SNX29 mRNA (PMID 27392435)
- [Cisplatin co-treated with jinfukang] results in increased expression of SNX33 mRNA (PMID 27392435)
- [Cisplatin co-treated with jinfukang] results in decreased expression of SOBP mRNA (PMID 27392435)
- [Cisplatin co-treated with jinfukang] results in increased expression of SOCS1 mRNA (PMID 27392435)
- [Cisplatin co-treated with jinfukang] results in increased expression of SOX12 mRNA (PMID 27392435)
- [Cisplatin co-treated with jinfukang] results in increased expression of SOX21 mRNA (PMID 27392435)
- [Cisplatin co-treated with jinfukang] results in decreased expression of SOX4 mRNA (PMID 27392435)
- [Cisplatin co-treated with jinfukang] results in decreased expression of SOX6 mRNA (PMID 27392435)
- [Cisplatin co-treated with jinfukang] results in increased expression of SOX7 mRNA (PMID 27392435)
- [Cisplatin co-treated with jinfukang] results in decreased expression of SOX9 mRNA (PMID 27392435)
- [Cisplatin co-treated with jinfukang] results in decreased expression of SP2 mRNA (PMID 27392435)
- [Cisplatin co-treated with jinfukang] results in increased expression of SP9 mRNA (PMID 27392435)
- [Cisplatin co-treated with jinfukang] results in increased expression of SPAG8 mRNA (PMID 27392435)
- [Cisplatin co-treated with jinfukang] results in decreased expression of SPAG9 mRNA (PMID 27392435)
- [Cisplatin co-treated with jinfukang] results in decreased expression of SPARC mRNA (PMID 27392435)
- [Cisplatin co-treated with jinfukang] results in decreased expression of SPATA13 mRNA (PMID 27392435)
- [Cisplatin co-treated with jinfukang] results in decreased expression of SPATA17 mRNA (PMID 27392435)
- [Cisplatin co-treated with jinfukang] results in increased expression of SPATA25 mRNA (PMID 27392435)
- [Cisplatin co-treated with jinfukang] results in increased expression of SPATA32 mRNA (PMID 27392435)
- [Cisplatin co-treated with jinfukang] results in increased expression of SPATA7 mRNA (PMID 27392435)
- [Cisplatin co-treated with jinfukang] results in decreased expression of SPDL1 mRNA (PMID 27392435)
- [Cisplatin co-treated with jinfukang] results in decreased expression of SPHK1 mRNA (PMID 27392435)
- [Cisplatin co-treated with jinfukang] results in decreased expression of SPMAP2 mRNA (PMID 27392435)
- [Cisplatin co-treated with jinfukang] results in decreased expression of SPMIP6 mRNA (PMID 27392435)
- [Cisplatin co-treated with jinfukang] results in decreased expression of SPOCD1 mRNA (PMID 27392435)
- Cisplatin promotes the reaction [jinfukang results in decreased expression of SPOCK1 mRNA] (PMID 27392435)
- jinfukang promotes the reaction [Cisplatin results in decreased expression of SPOCK1 mRNA] (PMID 27392435)
- [Cisplatin co-treated with jinfukang] results in increased expression of SPP1 mRNA (PMID 27392435)
- [Cisplatin co-treated with jinfukang] results in increased expression of SPR mRNA (PMID 27392435)
- [Cisplatin co-treated with jinfukang] results in decreased expression of SPRED3 mRNA (PMID 27392435)
- [Cisplatin co-treated with jinfukang] results in increased expression of SPRY1 mRNA (PMID 27392435)
- [Cisplatin co-treated with jinfukang] results in decreased expression of SPRY2 mRNA (PMID 27392435)
- [Cisplatin co-treated with jinfukang] results in decreased expression of SPRY4 mRNA (PMID 27392435)
- [Cisplatin co-treated with jinfukang] results in increased expression of SPRYD4 mRNA (PMID 27392435)
- [Cisplatin co-treated with jinfukang] results in increased expression of SPSB2 mRNA (PMID 27392435)
- [Cisplatin co-treated with jinfukang] results in increased expression of SPSB3 mRNA (PMID 27392435)
- [Cisplatin co-treated with jinfukang] results in decreased expression of SPTBN1 mRNA (PMID 27392435)
- [Cisplatin co-treated with jinfukang] results in increased expression of SPTBN4 mRNA (PMID 27392435)
- [Cisplatin co-treated with jinfukang] results in decreased expression of SPTBN5 mRNA (PMID 27392435)
- [Cisplatin co-treated with jinfukang] results in increased expression of SPTSSA mRNA (PMID 27392435)
- [Cisplatin co-treated with jinfukang] results in decreased expression of SPTY2D1 mRNA (PMID 27392435)
- [Cisplatin co-treated with jinfukang] results in decreased expression of SPX mRNA (PMID 27392435)
- [Cisplatin co-treated with jinfukang] results in increased expression of SRC mRNA (PMID 27392435)
- [Cisplatin co-treated with jinfukang] results in increased expression of SRD5A3 mRNA (PMID 27392435)
- [Cisplatin co-treated with jinfukang] results in increased expression of SREBF1 mRNA (PMID 27392435)
- [Cisplatin co-treated with jinfukang] results in increased expression of SREBF2 mRNA (PMID 27392435)
- [Cisplatin co-treated with jinfukang] results in decreased expression of SRFBP1 mRNA (PMID 27392435)
- [Cisplatin co-treated with jinfukang] results in decreased expression of SRGAP1 mRNA (PMID 27392435)
- [Cisplatin co-treated with jinfukang] results in increased expression of SRGAP3 mRNA (PMID 27392435)
- [Cisplatin co-treated with jinfukang] results in increased expression of SRPX mRNA (PMID 27392435)
- [Cisplatin co-treated with jinfukang] results in decreased expression of SRPX2 mRNA (PMID 27392435)
- [Cisplatin co-treated with jinfukang] results in decreased expression of SRSF12 mRNA (PMID 27392435)
- [Cisplatin co-treated with jinfukang] results in increased expression of SRSF5 mRNA (PMID 27392435)
- [Cisplatin co-treated with jinfukang] results in increased expression of SRXN1 mRNA (PMID 27392435)
- [Cisplatin co-treated with jinfukang] results in decreased expression of SSBP2 mRNA (PMID 27392435)
- [Cisplatin co-treated with jinfukang] results in increased expression of SSH3 mRNA (PMID 27392435)
- [Cisplatin co-treated with jinfukang] results in increased expression of SSR4P1 mRNA (PMID 27392435)
- [Cisplatin co-treated with jinfukang] results in increased expression of SSTR5 mRNA (PMID 27392435)
- [Cisplatin co-treated with jinfukang] results in decreased expression of ST3GAL1 mRNA (PMID 27392435)
- [Cisplatin co-treated with jinfukang] results in increased expression of ST3GAL4 mRNA (PMID 27392435)
- [Cisplatin co-treated with jinfukang] results in decreased expression of ST6GALNAC3 mRNA (PMID 27392435)
- [Cisplatin co-treated with jinfukang] results in decreased expression of STAC mRNA (PMID 27392435)
- Cisplatin promotes the reaction [jinfukang results in decreased expression of STAG1 mRNA] (PMID 27392435)
- jinfukang promotes the reaction [Cisplatin results in decreased expression of STAG1 mRNA] (PMID 27392435)
- [Cisplatin co-treated with jinfukang] results in increased expression of STAG3L3 mRNA (PMID 27392435)
- [Cisplatin co-treated with jinfukang] results in decreased expression of STAMBPL1 mRNA (PMID 27392435)
- [Cisplatin co-treated with jinfukang] results in decreased expression of STARD13 mRNA (PMID 27392435)
- [Cisplatin co-treated with jinfukang] results in increased expression of STARD4 mRNA (PMID 27392435)
- [Cisplatin co-treated with jinfukang] results in increased expression of STARD5 mRNA (PMID 27392435)
- [Cisplatin co-treated with jinfukang] results in increased expression of STAT2 mRNA (PMID 27392435)
- [Cisplatin co-treated with jinfukang] results in increased expression of STAT4 mRNA (PMID 27392435)
- [Cisplatin co-treated with jinfukang] results in increased expression of STAT6 mRNA (PMID 27392435)
- [Cisplatin co-treated with jinfukang] results in decreased expression of STC1 mRNA (PMID 27392435)
- [Cisplatin co-treated with jinfukang] results in increased expression of STEAP2 mRNA (PMID 27392435)
- [Cisplatin co-treated with jinfukang] results in increased expression of STEAP3 mRNA (PMID 27392435)
- [Cisplatin co-treated with jinfukang] results in increased expression of STK11 mRNA (PMID 27392435)
- [Cisplatin co-treated with jinfukang] results in decreased expression of STK17B mRNA (PMID 27392435)
- [Cisplatin co-treated with jinfukang] results in decreased expression of STK32B mRNA (PMID 27392435)
- [Cisplatin co-treated with jinfukang] results in decreased expression of STK38L mRNA (PMID 27392435)
- [Cisplatin co-treated with jinfukang] results in increased expression of STMN1 mRNA (PMID 27392435)
- [Cisplatin co-treated with jinfukang] results in increased expression of STMN3 mRNA (PMID 27392435)
- [Cisplatin co-treated with jinfukang] results in increased expression of STN1 mRNA (PMID 27392435)
- [Cisplatin co-treated with jinfukang] results in increased expression of STOX2 mRNA (PMID 27392435)
- [Cisplatin co-treated with jinfukang] results in increased expression of STRA6 mRNA (PMID 27392435)
- [Cisplatin co-treated with jinfukang] results in increased expression of STRADA mRNA (PMID 27392435)
- [Cisplatin co-treated with jinfukang] results in increased expression of STRADB mRNA (PMID 27392435)
- [Cisplatin co-treated with jinfukang] results in decreased expression of STS mRNA (PMID 27392435)
- [Cisplatin co-treated with jinfukang] results in increased expression of STX10 mRNA (PMID 27392435)
- [Cisplatin co-treated with jinfukang] results in decreased expression of STX11 mRNA (PMID 27392435)
- [Cisplatin co-treated with jinfukang] results in decreased expression of STX8 mRNA (PMID 27392435)
- [Cisplatin co-treated with jinfukang] results in decreased expression of STXBP6 mRNA (PMID 27392435)
- [Cisplatin co-treated with jinfukang] results in decreased expression of STYK1 mRNA (PMID 27392435)
- [Cisplatin co-treated with jinfukang] results in increased expression of SUGCT mRNA (PMID 27392435)
- [Cisplatin co-treated with jinfukang] results in increased expression of SULF2 mRNA (PMID 27392435)
- [Cisplatin co-treated with jinfukang] results in increased expression of SULT1A1 mRNA (PMID 27392435)
